4 reactions in ModelSEED biochemistry, ordered through shared intermediates.

1. rxn42146 | pretenellin A pentaketide synthase | 4 NADPH + 2 S-Adenosyl-L-methionine + Acetyl-CoA + 5 H+ + 4 Malonyl-CoA + ACP <=> 3 H2O + 4 NADP + 5 CoA + 4 CO2 + 2 S-Adenosyl-homocysteine + CPD-17125
2. rxn43018 | unnamed reaction | ATP + L-Tyrosine + CPD-17125 <=> PPi + AMP + ACP + pretenellin A
3. rxn44395 | unnamed reaction | O2 + NADH-P-OR-NOP + pretenellin A <=> 2 H2O + NAD-P-OR-NOP + 3-[(2E,4E)-4,6-dimethyl-2,4-octadienoyl]-4-hydroxy-5-(4-hydroxyphenyl)-2(1H)-pyridinone
4. rxn45680 | unnamed reaction | O2 + Reduced flavin + 3-[(2E,4E)-4,6-dimethyl-2,4-octadienoyl]-4-hydroxy-5-(4-hydroxyphenyl)-2(1H)-pyridinone <=> H2O + H+ + Flavin + 3-[(2E,4E)-4,6-dimethylocta-2,4-dienoyl]-1,4-dihydroxy-5-(4-hydroxyphenyl)pyridin-2(1H)-one

Name of this MetaCyc pathway: tenellin biosynthesis
Classes: Polyketide Biosynthesis; Secondary Metabolite Biosynthesis